Disease: Vitamin D-dependent rickets
KEGG disease H01143
Category: Inherited metabolic disorder

Rickets is the failure of growing bone to mineralize. Many skeletal and radiographic changes can occur because of the lack of calcified osteoid and the buildup of unossified cartilage. Vitamin D-dependent rickets (VDDR) type I results from abnormalities in the gene coding for 25(OH)D3-1-alpha-hydroxylase and vitamin D 25-hydroxylase, and type II results from defective vitamin D receptors. Both diseases are rare autosomal recessive disorders characterized by hypocalcemia, secondary hyperparathyroidism and early onset severe rickets.

## Genes
(VDDR1A) CYP27B1 (cytochrome P450 family 27 subfamily B member 1)
(VDDR1B) CYP2R1 (cytochrome P450 family 2 subfamily R member 1)
(VDDR2A) VDR (vitamin D receptor)
(VDDR3) CYP3A4 (cytochrome P450 family 3 subfamily A member 4)

## Pathways
Steroid biosynthesis (hsa00100)
Parathyroid hormone synthesis, secretion and action (hsa04928)
Endocrine and other factor-regulated calcium reabsorption (hsa04961)
Mineral absorption (hsa04978)

## Networks
Cholesterol biosynthesis (nt06034)

## Classification
Human diseases in ICD-11 classification > 05 Endocrine, nutritional or metabolic diseases > Nutritional disorders > Undernutrition > 5B57  Vitamin D deficiency
Pathway-based classification of diseases > Lipid/glycolipid metabolism > nt06034  Cholesterol biosynthesis

## Cross-references
ICD-11: 5B57.0
MeSH: C562688 C564005 C562794
OMIM: 264700 277440 600081 619073

## References
Nield LS et al. Rickets: not a disease of the past. Am Fam Physician 74:619-26 (2006)
Malloy PJ and Feldman D. Genetic disorders and defects in vitamin d action. Endocrinol Metab Clin North Am 39:333-46, table of contents (2010) doi:10.1016/j.ecl.2010.02.004
Yamamoto K et al. Identification of the amino acid residue of CYP27B1 responsible for binding of 25-hydroxyvitamin D3 whose mutation causes vitamin D-dependent rickets type 1. J Biol Chem 280:30511-6 (2005) PMID:15972816 [CYP27B1]
Cheng JB et al. Genetic evidence that the human CYP2R1 enzyme is a key vitamin D 25-hydroxylase. Proc Natl Acad Sci U S A 101:7711-5 (2004) PMID:15128933 [CYP2R1]
Arita K et al. A novel mutation in the VDR gene in hereditary vitamin D-resistant rickets. Br J Dermatol 158:168-71 (2008) PMID:17970811 [VDR]
Roizen JD et al. CYP3A4 mutation causes vitamin D-dependent rickets type 3. J Clin Invest 128:1913-1918 (2018) PMID:29461981 [CYP3A4]
